Pathway figure: Genetic predisposition to peripheral nerve neoplasia: Diagnostic criteria and pathogenesis of neurofibromatoses, Carney complex, and related syndromes
Paper: Genetic predisposition to peripheral nerve neoplasia: Diagnostic criteria and pathogenesis of neurofibromatoses, Carney complex, and related syndromes. Fausto J. Rodriguez, et al. Acta Neuropathol. ;123(3):349-367. PMC3657472, Figure 1
Possible Homo sapiens genes, matched automatically to the figure's text: CD44, RET, SMARCB1

Caption: Inherited predisposition to nerve sheath neoplasia involves germline mutations in key tumor suppressor genes. In NF1, neurofibromin loss leads to constitutive MEK/ERK pathway activation. NF2 is associated with Merlin loss, a tumor suppressor with multiple complex effects, regulating RAC, PI3K and receptor tyrosine kinases (including PDGFR). Less is currently known about the genetic basis of schwannomatosis, which is sporadic in most cases. Germline mutations in the SMARCB1 gene, encoding a component of the SWI/SNF chromatin remodeling complex, are present in approximately one third of familial cases and 10% of sporadic ones. Carney complex frequently results from mutations in the PRKAR1A gene, which encodes a regulatory subunit of protein kinase A. Conversely, MEN2b, caused by activating mutations in the RET oncogene, does not result in true neoplasms in the peripheral nerve, but rather hamartomatous growths.
